Reaction: 1,2-Diacyl-sn-glycerol(18:1(9Z)/18:3(9Z,12Z,15Z)) (MNXM1091546) + ATP (MNXM3) = 1-9-octadecenoyl-2-9,12,15-octadecatrienoyl-sn-glycerol-3-phosphate (MNXM1093556) + ADP (MNXM40333)
Not balanced or not checked.
Compounds:
- 1,2-Diacyl-sn-glycerol(18:1(9Z)/18:3(9Z,12Z,15Z)) (MNXM1091546; biggM:12dgr1819Z183n3)
- ATP (MNXM3; chebi:30616), C10H12N5O13P3, charge -4, SMILES NC1=NC=NC2=C1N=CN2[C@@H]1O[C@H](COP(=O)([O-])OP(=O)([O-])OP(=O)([O-])[O-])[C@@H](O)[C@H]1O
- 1-9-octadecenoyl-2-9,12,15-octadecatrienoyl-sn-glycerol-3-phosphate (MNXM1093556; biggM:pa1819Z183n3)
- ADP (MNXM40333; chebi:456216), C10H12N5O10P2, charge -3, SMILES NC1=NC=NC2=C1N=CN2[C@@H]1O[C@H](COP(=O)([O-])OP(=O)([O-])[O-])[C@@H](O)[C@H]1O

The same reaction in each source database:
- BiGG: ADP C10H12N5O10P2 + H+ + 1-9-octadecenoyl-2-9,12,15-octadecatrienoyl-sn-glycerol-3-phosphate = ATP C10H12N5O13P3 + 1,2-Diacyl-sn-glycerol(18:1(9Z)/18:3(9Z,12Z,15Z))

Names: Diacylglycerol kinase(18:1(9Z)/18:3(9Z,12Z,15Z))

Source identifiers: BiGG DAGK_OLE_ALNA_c
MetaNetX MNXR155633
